manganese chloride (part 5 of 21)
Homo sapiens, Comparative Toxicogenomics Database, MeSH C025340

- [[sodium arsenite results in increased abundance of Arsenic] co-treated with [manganese chloride results in increased abundance of Manganese]] results in decreased expression of CSRP2 mRNA (PMID 39836092)
- [[sodium arsenite results in increased abundance of Arsenic] co-treated with [manganese chloride results in increased abundance of Manganese]] results in increased expression of CSTF2 mRNA (PMID 39836092)
- [manganese chloride results in increased abundance of Manganese] which results in increased expression of CSTF2T mRNA (PMID 39836092)
- [manganese chloride results in increased abundance of Manganese] which results in decreased expression of CSTPP1 mRNA (PMID 39836092)
- [[sodium arsenite results in increased abundance of Arsenic] co-treated with [manganese chloride results in increased abundance of Manganese]] results in decreased expression of CSTPP1 mRNA (PMID 39836092)
- [manganese chloride results in increased abundance of Manganese] which results in decreased expression of CTBP1-DT mRNA (PMID 39836092)
- [manganese chloride results in increased abundance of Manganese] which results in decreased expression of CTC1 mRNA (PMID 39836092)
- [manganese chloride results in increased abundance of Manganese] which results in decreased expression of CTDNEP1 mRNA (PMID 39836092)
- [[sodium arsenite results in increased abundance of Arsenic] co-treated with [manganese chloride results in increased abundance of Manganese]] results in decreased expression of CTDNEP1 mRNA (PMID 39836092)
- [[sodium arsenite results in increased abundance of Arsenic] co-treated with [manganese chloride results in increased abundance of Manganese]] results in decreased expression of CTDSP1 mRNA (PMID 39836092)
- [[sodium arsenite results in increased abundance of Arsenic] co-treated with [manganese chloride results in increased abundance of Manganese]] results in decreased expression of CTDSP2 mRNA (PMID 39836092)
- [[sodium arsenite results in increased abundance of Arsenic] co-treated with [manganese chloride results in increased abundance of Manganese]] results in decreased expression of CTDSPL mRNA (PMID 39836092)
- [[sodium arsenite results in increased abundance of Arsenic] co-treated with [manganese chloride results in increased abundance of Manganese]] results in increased expression of CTNNBL1 mRNA (PMID 39836092)
- [manganese chloride results in increased abundance of Manganese] which results in increased expression of CTSC mRNA (PMID 39836092)
- [manganese chloride results in increased abundance of Manganese] which results in increased expression of CTSD mRNA (PMID 39836092)
- [[sodium arsenite results in increased abundance of Arsenic] co-treated with [manganese chloride results in increased abundance of Manganese]] results in increased expression of CTSD mRNA (PMID 39836092)
- [[sodium arsenite results in increased abundance of Arsenic] co-treated with [manganese chloride results in increased abundance of Manganese]] results in increased expression of CTSL mRNA (PMID 39836092)
- [[sodium arsenite results in increased abundance of Arsenic] co-treated with [manganese chloride results in increased abundance of Manganese]] results in decreased expression of CTXN1 mRNA (PMID 39836092)
- [[sodium arsenite results in increased abundance of Arsenic] co-treated with [manganese chloride results in increased abundance of Manganese]] results in decreased expression of CUL4B mRNA (PMID 39836092)
- [manganese chloride results in increased abundance of Manganese] which results in decreased expression of CUX1 mRNA (PMID 39836092)
- [[sodium arsenite results in increased abundance of Arsenic] co-treated with [manganese chloride results in increased abundance of Manganese]] results in decreased expression of CUX1 mRNA (PMID 39836092)
- [[sodium arsenite results in increased abundance of Arsenic] co-treated with [manganese chloride results in increased abundance of Manganese]] results in increased expression of CWC15 mRNA (PMID 39836092)
- [[sodium arsenite results in increased abundance of Arsenic] co-treated with [manganese chloride results in increased abundance of Manganese]] results in decreased expression of CXCL12 mRNA (PMID 39836092)
- [[sodium arsenite results in increased abundance of Arsenic] co-treated with [manganese chloride results in increased abundance of Manganese]] results in increased expression of CXCL16 mRNA (PMID 39836092)
- [[sodium arsenite results in increased abundance of Arsenic] co-treated with [manganese chloride results in increased abundance of Manganese]] results in decreased expression of CXXC1 mRNA (PMID 39836092)
- [[sodium arsenite results in increased abundance of Arsenic] co-treated with [manganese chloride results in increased abundance of Manganese]] results in decreased expression of CXXC5 mRNA (PMID 39836092)
- [[sodium arsenite results in increased abundance of Arsenic] co-treated with [manganese chloride results in increased abundance of Manganese]] results in decreased expression of CYB5D2 mRNA (PMID 39836092)
- [[sodium arsenite results in increased abundance of Arsenic] co-treated with [manganese chloride results in increased abundance of Manganese]] results in increased expression of CYB5R1 mRNA (PMID 39836092)
- [manganese chloride results in increased abundance of Manganese] which results in increased expression of CYB5RL mRNA (PMID 39836092)
- [manganese chloride results in increased abundance of Manganese] which results in increased expression of CYCS mRNA (PMID 39836092)
- SNCA protein inhibits the reaction [manganese chloride affects the localization of CYCS protein] (PMID 25416158)
- [[sodium arsenite results in increased abundance of Arsenic] co-treated with [manganese chloride results in increased abundance of Manganese]] results in increased expression of CYCS mRNA (PMID 39836092)
- [[sodium arsenite results in increased abundance of Arsenic] co-treated with [manganese chloride results in increased abundance of Manganese]] results in increased expression of CYLD mRNA (PMID 39836092)
- [manganese chloride results in increased abundance of Manganese] which results in increased expression of CYP20A1 mRNA (PMID 39836092)
- [[sodium arsenite results in increased abundance of Arsenic] co-treated with [manganese chloride results in increased abundance of Manganese]] results in decreased expression of CYP2S1 mRNA (PMID 39836092)
- [manganese chloride results in increased abundance of Manganese] which results in decreased expression of CYTH1 mRNA (PMID 39836092)
- [[sodium arsenite results in increased abundance of Arsenic] co-treated with [manganese chloride results in increased abundance of Manganese]] results in decreased expression of CYTH1 mRNA (PMID 39836092)
- [manganese chloride results in increased abundance of Manganese] which results in decreased expression of CYTH2 mRNA (PMID 39836092)
- [[sodium arsenite results in increased abundance of Arsenic] co-treated with [manganese chloride results in increased abundance of Manganese]] results in decreased expression of CYTH2 mRNA (PMID 39836092)
- [[sodium arsenite results in increased abundance of Arsenic] co-treated with [manganese chloride results in increased abundance of Manganese]] results in decreased expression of CYTH3 mRNA (PMID 39836092)
- [[sodium arsenite results in increased abundance of Arsenic] co-treated with [manganese chloride results in increased abundance of Manganese]] results in decreased expression of CZIB mRNA (PMID 39836092)
- [[sodium arsenite results in increased abundance of Arsenic] co-treated with [manganese chloride results in increased abundance of Manganese]] results in decreased expression of DAAM1 mRNA (PMID 39836092)
- [[sodium arsenite results in increased abundance of Arsenic] co-treated with [manganese chloride results in increased abundance of Manganese]] results in decreased expression of DACT1 mRNA (PMID 39836092)
- [manganese chloride results in increased abundance of Manganese] which results in increased expression of DBNDD2 mRNA (PMID 39836092)
- [manganese chloride results in increased abundance of Manganese] which results in increased expression of DBT mRNA (PMID 39836092)
- [[sodium arsenite results in increased abundance of Arsenic] co-treated with [manganese chloride results in increased abundance of Manganese]] results in increased expression of DCAF13 mRNA (PMID 39836092)
- [manganese chloride results in increased abundance of Manganese] which results in increased expression of DCAF4 mRNA (PMID 39836092)
- [[sodium arsenite results in increased abundance of Arsenic] co-treated with [manganese chloride results in increased abundance of Manganese]] results in increased expression of DCAF4 mRNA (PMID 39836092)
- [manganese chloride results in increased abundance of Manganese] which results in increased expression of DCBLD1 mRNA (PMID 39836092)
- [manganese chloride results in increased abundance of Manganese] which results in decreased expression of DCLK2 mRNA (PMID 39836092)
- [[sodium arsenite results in increased abundance of Arsenic] co-treated with [manganese chloride results in increased abundance of Manganese]] results in decreased expression of DCLK2 mRNA (PMID 39836092)
- [[sodium arsenite results in increased abundance of Arsenic] co-treated with [manganese chloride results in increased abundance of Manganese]] results in decreased expression of DCLRE1B mRNA (PMID 39836092)
- [[sodium arsenite results in increased abundance of Arsenic] co-treated with [manganese chloride results in increased abundance of Manganese]] results in increased expression of DCTPP1 mRNA (PMID 39836092)
- [[sodium arsenite results in increased abundance of Arsenic] co-treated with [manganese chloride results in increased abundance of Manganese]] results in increased expression of DCUN1D3 mRNA (PMID 39836092)
- [manganese chloride results in increased abundance of Manganese] which results in increased expression of DCUN1D5 mRNA (PMID 39836092)
- [[sodium arsenite results in increased abundance of Arsenic] co-treated with [manganese chloride results in increased abundance of Manganese]] results in increased expression of DCUN1D5 mRNA (PMID 39836092)
- [manganese chloride results in increased abundance of Manganese] which results in decreased expression of DCXR mRNA (PMID 39836092)
- [[sodium arsenite results in increased abundance of Arsenic] co-treated with [manganese chloride results in increased abundance of Manganese]] results in decreased expression of DCXR mRNA (PMID 39836092)
- [[sodium arsenite results in increased abundance of Arsenic] co-treated with [manganese chloride results in increased abundance of Manganese]] results in increased expression of DDA1 mRNA (PMID 39836092)
- [manganese chloride results in increased abundance of Manganese] which results in decreased expression of DDB2 mRNA (PMID 39836092)
- [[sodium arsenite results in increased abundance of Arsenic] co-treated with [manganese chloride results in increased abundance of Manganese]] results in decreased expression of DDB2 mRNA (PMID 39836092)
- [[sodium arsenite results in increased abundance of Arsenic] co-treated with [manganese chloride results in increased abundance of Manganese]] results in decreased expression of DDHD2 mRNA (PMID 39836092)
- Deferoxamine promotes the reaction [manganese chloride results in increased expression of DDIT3 protein] (PMID 23764342)
- [[sodium arsenite results in increased abundance of Arsenic] co-treated with [manganese chloride results in increased abundance of Manganese]] results in increased expression of DDX10 mRNA (PMID 39836092)
- [manganese chloride results in increased abundance of Manganese] which results in decreased expression of DDX19A mRNA (PMID 39836092)
- [manganese chloride results in increased abundance of Manganese] which results in increased expression of DDX31 mRNA (PMID 39836092)
- [[sodium arsenite results in increased abundance of Arsenic] co-treated with [manganese chloride results in increased abundance of Manganese]] results in increased expression of DDX55 mRNA (PMID 39836092)
- [[sodium arsenite results in increased abundance of Arsenic] co-treated with [manganese chloride results in increased abundance of Manganese]] results in increased expression of DDX56 mRNA (PMID 39836092)
- [manganese chloride results in increased abundance of Manganese] which results in decreased expression of DECR2 mRNA (PMID 39836092)
- [[sodium arsenite results in increased abundance of Arsenic] co-treated with [manganese chloride results in increased abundance of Manganese]] results in decreased expression of DECR2 mRNA (PMID 39836092)
- [manganese chloride results in increased abundance of Manganese] which results in decreased expression of DELE1 mRNA (PMID 39836092)
- [[sodium arsenite results in increased abundance of Arsenic] co-treated with [manganese chloride results in increased abundance of Manganese]] results in decreased expression of DENND3 mRNA (PMID 39836092)
- [[sodium arsenite results in increased abundance of Arsenic] co-treated with [manganese chloride results in increased abundance of Manganese]] results in increased expression of DENND4A mRNA (PMID 39836092)
- [manganese chloride results in increased abundance of Manganese] which results in decreased expression of DENND5A mRNA (PMID 39836092)
- [[sodium arsenite results in increased abundance of Arsenic] co-treated with [manganese chloride results in increased abundance of Manganese]] results in decreased expression of DENND5A mRNA (PMID 39836092)
- [[sodium arsenite results in increased abundance of Arsenic] co-treated with [manganese chloride results in increased abundance of Manganese]] results in decreased expression of DENND5B mRNA (PMID 39836092)
- [[sodium arsenite results in increased abundance of Arsenic] co-treated with [manganese chloride results in increased abundance of Manganese]] results in decreased expression of DENND6A mRNA (PMID 39836092)
- [[sodium arsenite results in increased abundance of Arsenic] co-treated with [manganese chloride results in increased abundance of Manganese]] results in decreased expression of DEPDC7 mRNA (PMID 39836092)
- [manganese chloride results in increased abundance of Manganese] which results in decreased expression of DGAT2 mRNA (PMID 39836092)
- [[sodium arsenite results in increased abundance of Arsenic] co-treated with [manganese chloride results in increased abundance of Manganese]] results in decreased expression of DGAT2 mRNA (PMID 39836092)
- [[sodium arsenite results in increased abundance of Arsenic] co-treated with [manganese chloride results in increased abundance of Manganese]] results in decreased expression of DGCR6 mRNA (PMID 39836092)
- [[sodium arsenite results in increased abundance of Arsenic] co-treated with [manganese chloride results in increased abundance of Manganese]] results in decreased expression of DGCR8 mRNA (PMID 39836092)
- [[sodium arsenite results in increased abundance of Arsenic] co-treated with [manganese chloride results in increased abundance of Manganese]] results in increased expression of DHODH mRNA (PMID 39836092)
- [[sodium arsenite results in increased abundance of Arsenic] co-treated with [manganese chloride results in increased abundance of Manganese]] results in decreased expression of DHRS11 mRNA (PMID 39836092)
- [manganese chloride results in increased abundance of Manganese] which results in decreased expression of DHRS2 mRNA (PMID 39836092)
- [[sodium arsenite results in increased abundance of Arsenic] co-treated with [manganese chloride results in increased abundance of Manganese]] results in increased expression of DHRS2 mRNA (PMID 39836092)
- [[sodium arsenite results in increased abundance of Arsenic] co-treated with [manganese chloride results in increased abundance of Manganese]] results in increased expression of DHRS7 mRNA (PMID 39836092)
- [manganese chloride results in increased abundance of Manganese] which results in decreased expression of DHX32 mRNA (PMID 39836092)
- [[sodium arsenite results in increased abundance of Arsenic] co-treated with [manganese chloride results in increased abundance of Manganese]] results in decreased expression of DHX35 mRNA (PMID 39836092)
- [[sodium arsenite results in increased abundance of Arsenic] co-treated with [manganese chloride results in increased abundance of Manganese]] results in increased expression of DHX36 mRNA (PMID 39836092)
- [[sodium arsenite results in increased abundance of Arsenic] co-treated with [manganese chloride results in increased abundance of Manganese]] results in increased expression of DIABLO mRNA (PMID 39836092)
- [manganese chloride results in increased abundance of Manganese] which results in decreased expression of DICER1 mRNA (PMID 39836092)
- [manganese chloride results in increased abundance of Manganese] which results in increased expression of DIMT1 mRNA (PMID 39836092)
- [[sodium arsenite results in increased abundance of Arsenic] co-treated with [manganese chloride results in increased abundance of Manganese]] results in increased expression of DIMT1 mRNA (PMID 39836092)
- [[sodium arsenite results in increased abundance of Arsenic] co-treated with [manganese chloride results in increased abundance of Manganese]] results in decreased expression of DIPK1A mRNA (PMID 39836092)
- SNCA gene inhibits the reaction [DJR-1.1 mutant form promotes the reaction [manganese chloride results in increased abundance of Reactive Nitrogen Species]] (PMID 24452053)
- SNCA gene inhibits the reaction [DJR-1.1 mutant form promotes the reaction [manganese chloride results in increased abundance of Reactive Oxygen Species]] (PMID 24452053)
- [[sodium arsenite results in increased abundance of Arsenic] co-treated with [manganese chloride results in increased abundance of Manganese]] results in decreased expression of DKK3 mRNA (PMID 39836092)
- [[sodium arsenite results in increased abundance of Arsenic] co-treated with [manganese chloride results in increased abundance of Manganese]] results in decreased expression of DLG3 mRNA (PMID 39836092)
- [[sodium arsenite results in increased abundance of Arsenic] co-treated with [manganese chloride results in increased abundance of Manganese]] results in decreased expression of DLX2 mRNA (PMID 39836092)
- [[sodium arsenite results in increased abundance of Arsenic] co-treated with [manganese chloride results in increased abundance of Manganese]] results in decreased expression of DMAC2L mRNA (PMID 39836092)
- [[sodium arsenite results in increased abundance of Arsenic] co-treated with [manganese chloride results in increased abundance of Manganese]] results in decreased expression of DMKN mRNA (PMID 39836092)
- [manganese chloride results in increased abundance of Manganese] which results in decreased expression of DMXL2 mRNA (PMID 39836092)
- [[sodium arsenite results in increased abundance of Arsenic] co-treated with [manganese chloride results in increased abundance of Manganese]] results in decreased expression of DMXL2 mRNA (PMID 39836092)
- [[sodium arsenite results in increased abundance of Arsenic] co-treated with [manganese chloride results in increased abundance of Manganese]] results in decreased expression of DNA2 mRNA (PMID 39836092)
- [[sodium arsenite results in increased abundance of Arsenic] co-treated with [manganese chloride results in increased abundance of Manganese]] results in decreased expression of DNAAF10 mRNA (PMID 39836092)
- [[sodium arsenite results in increased abundance of Arsenic] co-treated with [manganese chloride results in increased abundance of Manganese]] results in increased expression of DNAJA1 mRNA (PMID 39836092)
- [[sodium arsenite results in increased abundance of Arsenic] co-treated with [manganese chloride results in increased abundance of Manganese]] results in increased expression of DNAJA2 mRNA (PMID 39836092)
- [manganese chloride results in increased abundance of Manganese] which results in decreased expression of DNAJA3 mRNA (PMID 39836092)
- [[sodium arsenite results in increased abundance of Arsenic] co-treated with [manganese chloride results in increased abundance of Manganese]] results in increased expression of DNAJB1 mRNA (PMID 39836092)
- [[sodium arsenite results in increased abundance of Arsenic] co-treated with [manganese chloride results in increased abundance of Manganese]] results in increased expression of DNAJB11 mRNA (PMID 39836092)
- [[sodium arsenite results in increased abundance of Arsenic] co-treated with [manganese chloride results in increased abundance of Manganese]] results in increased expression of DNAJB14 mRNA (PMID 39836092)
- [[sodium arsenite results in increased abundance of Arsenic] co-treated with [manganese chloride results in increased abundance of Manganese]] results in decreased expression of DNAJB2 mRNA (PMID 39836092)
- [[sodium arsenite results in increased abundance of Arsenic] co-treated with [manganese chloride results in increased abundance of Manganese]] results in increased expression of DNAJB4 mRNA (PMID 39836092)
- [[sodium arsenite results in increased abundance of Arsenic] co-treated with [manganese chloride results in increased abundance of Manganese]] results in increased expression of DNAJB9 mRNA (PMID 39836092)
- [[sodium arsenite results in increased abundance of Arsenic] co-treated with [manganese chloride results in increased abundance of Manganese]] results in increased expression of DNAJC2 mRNA (PMID 39836092)
- [manganese chloride results in increased abundance of Manganese] which results in increased expression of DNAJC22 mRNA (PMID 39836092)
- [manganese chloride results in increased abundance of Manganese] which results in increased expression of DNAJC24 mRNA (PMID 39836092)
- [[sodium arsenite results in increased abundance of Arsenic] co-treated with [manganese chloride results in increased abundance of Manganese]] results in increased expression of DNAJC24 mRNA (PMID 39836092)
- [[sodium arsenite results in increased abundance of Arsenic] co-treated with [manganese chloride results in increased abundance of Manganese]] results in decreased expression of DNAJC9 mRNA (PMID 39836092)
- [manganese chloride results in increased abundance of Manganese] which results in increased expression of DNER mRNA (PMID 39836092)
- [[sodium arsenite results in increased abundance of Arsenic] co-treated with [manganese chloride results in increased abundance of Manganese]] results in increased expression of DNER mRNA (PMID 39836092)
- [[sodium arsenite results in increased abundance of Arsenic] co-treated with [manganese chloride results in increased abundance of Manganese]] results in decreased expression of DNM1 mRNA (PMID 39836092)
- [[sodium arsenite results in increased abundance of Arsenic] co-treated with [manganese chloride results in increased abundance of Manganese]] results in increased expression of DNM1L mRNA (PMID 39836092)
- [[sodium arsenite results in increased abundance of Arsenic] co-treated with [manganese chloride results in increased abundance of Manganese]] results in increased expression of DNM2 mRNA (PMID 39836092)
- [manganese chloride results in increased abundance of Manganese] which results in decreased expression of DNMBP mRNA (PMID 39836092)
- [manganese chloride results in increased abundance of Manganese] which results in decreased expression of DNMT1 mRNA (PMID 39836092)
- [[sodium arsenite results in increased abundance of Arsenic] co-treated with [manganese chloride results in increased abundance of Manganese]] results in decreased expression of DOCK11 mRNA (PMID 39836092)
- [manganese chloride results in increased abundance of Manganese] which results in decreased expression of DOK7 mRNA (PMID 39836092)
- [[sodium arsenite results in increased abundance of Arsenic] co-treated with [manganese chloride results in increased abundance of Manganese]] results in decreased expression of DOK7 mRNA (PMID 39836092)
- [[sodium arsenite results in increased abundance of Arsenic] co-treated with [manganese chloride results in increased abundance of Manganese]] results in increased expression of DOLPP1 mRNA (PMID 39836092)
- [manganese chloride results in increased abundance of Manganese] which results in increased expression of DOP1B mRNA (PMID 39836092)
- [manganese chloride results in increased abundance of Manganese] which results in decreased expression of DPF1 mRNA (PMID 39836092)
- [[sodium arsenite results in increased abundance of Arsenic] co-treated with [manganese chloride results in increased abundance of Manganese]] results in increased expression of DPH2 mRNA (PMID 39836092)
- [[sodium arsenite results in increased abundance of Arsenic] co-treated with [manganese chloride results in increased abundance of Manganese]] results in increased expression of DPH5 mRNA (PMID 39836092)
- [manganese chloride results in increased abundance of Manganese] which results in increased expression of DPH7 mRNA (PMID 39836092)
- [[sodium arsenite results in increased abundance of Arsenic] co-treated with [manganese chloride results in increased abundance of Manganese]] results in increased expression of DPH7 mRNA (PMID 39836092)
- [[sodium arsenite results in increased abundance of Arsenic] co-treated with [manganese chloride results in increased abundance of Manganese]] results in decreased expression of DPY19L2 mRNA (PMID 39836092)
- [manganese chloride results in increased abundance of Manganese] which results in increased expression of DPY19L4 mRNA (PMID 39836092)
- [[sodium arsenite results in increased abundance of Arsenic] co-treated with [manganese chloride results in increased abundance of Manganese]] results in decreased expression of DPYSL2 mRNA (PMID 39836092)
- [[sodium arsenite results in increased abundance of Arsenic] co-treated with [manganese chloride results in increased abundance of Manganese]] results in decreased expression of DPYSL5 mRNA (PMID 39836092)
- [manganese chloride results in increased abundance of Manganese] which results in increased expression of DRAP1 mRNA (PMID 39836092)
- [[sodium arsenite results in increased abundance of Arsenic] co-treated with [manganese chloride results in increased abundance of Manganese]] results in increased expression of DRAP1 mRNA (PMID 39836092)
- [[sodium arsenite results in increased abundance of Arsenic] co-treated with [manganese chloride results in increased abundance of Manganese]] results in decreased expression of DSN1 mRNA (PMID 39836092)
- [manganese chloride results in increased abundance of Manganese] which results in decreased expression of DST mRNA (PMID 39836092)
- [manganese chloride results in increased abundance of Manganese] which results in decreased expression of DSTYK mRNA (PMID 39836092)
- [[sodium arsenite results in increased abundance of Arsenic] co-treated with [manganese chloride results in increased abundance of Manganese]] results in increased expression of DTD2 mRNA (PMID 39836092)
- [manganese chloride results in increased abundance of Manganese] which results in decreased expression of DTNB mRNA (PMID 39836092)
- [[sodium arsenite results in increased abundance of Arsenic] co-treated with [manganese chloride results in increased abundance of Manganese]] results in decreased expression of DTNB mRNA (PMID 39836092)
- [[sodium arsenite results in increased abundance of Arsenic] co-treated with [manganese chloride results in increased abundance of Manganese]] results in decreased expression of DUSP10 mRNA (PMID 39836092)
- [manganese chloride results in increased abundance of Manganese] which results in decreased expression of DUSP12 mRNA (PMID 39836092)
- [[sodium arsenite results in increased abundance of Arsenic] co-treated with [manganese chloride results in increased abundance of Manganese]] results in decreased expression of DUSP16 mRNA (PMID 39836092)
- [manganese chloride results in increased abundance of Manganese] which results in decreased expression of DYNC1H1 mRNA (PMID 39836092)
- [manganese chloride results in increased abundance of Manganese] which results in increased expression of DYNC1LI1 mRNA (PMID 39836092)
- [[sodium arsenite results in increased abundance of Arsenic] co-treated with [manganese chloride results in increased abundance of Manganese]] results in increased expression of DYNC1LI1 mRNA (PMID 39836092)
- [[sodium arsenite results in increased abundance of Arsenic] co-treated with [manganese chloride results in increased abundance of Manganese]] results in decreased expression of DYNC2H1 mRNA (PMID 39836092)
- [[sodium arsenite results in increased abundance of Arsenic] co-treated with [manganese chloride results in increased abundance of Manganese]] results in increased expression of DYRK4 mRNA (PMID 39836092)
- [manganese chloride results in increased abundance of Manganese] which results in decreased expression of DZIP1L mRNA (PMID 39836092)
- [[sodium arsenite results in increased abundance of Arsenic] co-treated with [manganese chloride results in increased abundance of Manganese]] results in decreased expression of DZIP1L mRNA (PMID 39836092)
- [[sodium arsenite results in increased abundance of Arsenic] co-treated with [manganese chloride results in increased abundance of Manganese]] results in increased expression of E2F5 mRNA (PMID 39836092)
- [manganese chloride results in increased abundance of Manganese] which results in decreased expression of E2F7 mRNA (PMID 39836092)
- [[sodium arsenite results in increased abundance of Arsenic] co-treated with [manganese chloride results in increased abundance of Manganese]] results in decreased expression of E2F7 mRNA (PMID 39836092)
- [[sodium arsenite results in increased abundance of Arsenic] co-treated with [manganese chloride results in increased abundance of Manganese]] results in decreased expression of E2F8 mRNA (PMID 39836092)
